cholesterol 26-hydroxylase
KEGG reaction R08505

Equation:
Cholesterol + Oxygen + 2 H+ + 2 Reduced adrenal ferredoxin <=> Cholest-5-ene-3beta,26-diol + H2O + 2 Oxidized adrenal ferredoxin

Compounds:
H2O (C00001, H2O)
Oxygen (C00007, O2)
H+ (C00080, H)
Cholesterol (C00187, C27H46O)
Reduced adrenal ferredoxin (C00662)
Oxidized adrenal ferredoxin (C00667)
Cholest-5-ene-3beta,26-diol (C15610, C27H46O2)

Substrate-product pairs:
Cholesterol / Cholest-5-ene-3beta,26-diol (RC01216)

Pathways:
Primary bile acid biosynthesis (map00120)

Enzymes:
cholestanetriol 26-monooxygenase (EC 1.14.15.15)

Orthologs:
cholestanetriol 26-monooxygenase (CYP27A1, K00488): human CYP27A1
